Relations of Homo sapiens chenodeoxycholoyl-CoA in Recon X, through Pathway Commons
The pairs below are inferred automatically from reactions and complexes. Any citations are for those, not for the pair itself.

chenodeoxycholoyl-CoA is produced from 3alpha,7alpha-dihydroxy-5beta-cholestan-26-oyl-CoA [PMID 1121274, 3746130, 6378901, 10706581, 12543708]; chenodeoxycholate [PMID 438652, 6173037, 10749848, 10817395, 10884298, 10944470 and 3 more]; coenzyme A(4-) [PMID 438652, 1121274, 3746130, 6173037, 6378901, 6884990 and 11 more]; glycochenodeoxycholate [PMID 6884990, 12810727]; taurochenodeoxycholate [PMID 11980911].
chenodeoxycholoyl-CoA is used to produce 3alpha,7alpha-dihydroxy-5beta-cholestan-26-oyl-CoA [PMID 1121274, 3746130, 6378901, 10706581, 12543708]; ATP(4-) [PMID 438652, 6173037, 10749848, 10884298, 15026425]; chenodeoxycholate [PMID 438652, 6173037, 10749848, 10817395, 10884298, 10944470 and 3 more]; coenzyme A(4-) [PMID 438652, 1121274, 3746130, 6173037, 6378901, 6884990 and 11 more]; glycochenodeoxycholate [PMID 6884990, 12810727]; taurochenodeoxycholate [PMID 11980911].
chenodeoxycholoyl-CoA reacts with Diphosphate [PMID 438652, 6173037, 10749848, 10884298, 15026425]; adenosine 5'-monophosphate [PMID 438652, 6173037, 10749848, 10884298, 15026425]; glycine [PMID 6884990, 12810727]; propionyl-CoA(4-) [PMID 1121274, 3746130, 6378901, 10706581, 12543708]; taurine [PMID 11980911].